Receptor: CD200
Organism: Homo sapiens
Protein name: OX-2 membrane glycoprotein

Ligands in cell-cell communication lists:
- CD200R1 (Cell surface glycoprotein CD200 receptor 1): listed by ConnectomeDB2025, LIANA consensus, connectomeDB2020; most lists have ligand and receptor the other way round; plasma membrane ligand; PMID 12960329
- MXRA5 (Matrix-remodeling-associated protein 5): listed by Cellinker (via LIANA), NicheNet v2
- PAPLN (Papilin): listed by Cellinker (via LIANA), NicheNet v2